Enzyme: threonine synthase
EC 4.2.3.1
Class: Lyases > Carbon-oxygen lyases > Acting on phosphates
Systematic name: O-phospho-L-homoserine phosphate-lyase (adding water; L-threonine-forming)
Also called: threonine synthetase; O-phospho-L-homoserine phospho-lyase (adding water)

[Reaction]
  O-phospho-L-homoserine + H2O = L-threonine + phosphate

[Reactions in KEGG]
  O-Phospho-4-hydroxy-L-threonine + H2O <=> 4-Hydroxy-L-threonine + Orthophosphate (R05086)
  O-Phospho-L-homoserine + H2O <=> L-Threonine + Orthophosphate (R01466)

[Substrates]
  O-phospho-L-homoserine; H2O

[Products]
  L-threonine; phosphate

[Pathways]
  Glycine, serine and threonine metabolism (map00260)
  Vitamin B6 metabolism (map00750)
  Metabolic pathways (map01100)
  Biosynthesis of secondary metabolites (map01110)
  Microbial metabolism in diverse environments (map01120)

[Comment]
  A pyridoxal-phosphate protein.

[Orthologs]
  threonine synthase (thrC, K01733): budding yeast THR4; Arabidopsis AT1G72810, MTO2; E. coli thrC

[History]
  EC 4.2.3.1 created 1961 as EC 4.2.99.2, transferred 2000 to EC 4.2.3.1

[References]
  FLAVIN M and SLAUGHTER C. Purification and properties of threonine synthetase of Neurospora. J Biol Chem 235:1103-8 (1960) PMID:13823379
